EC 3.6.1.11: exopolyphosphatase (BRENDA) (part 1 of 5)
Reaction: (Polyphosphate)n + H2O = (polyphosphate)n-1 + phosphate
Class: Hydrolases > Acting on acid anhydrides > In phosphorus-containing anhydrides
Synonyms: More, metaphosphatase, phosphatase, exopoly-, acid phosphoanhydride phosphohydrolase, Gra-Pase, exopoly(P)ase, ExopolyPase, PPX, Ppn1, LmPPX, h-prune, nuclear exopolyphosphatase, high molecular mass exopolyphosphatase, polyphosphate phosphohydrolase, high molecular weight exopolyphosphatase, 40 kD exopolyphosphatase, polyphosphate-phosphohydrolase, major cytosolic exopolyphosphatase PPX1, vacuolar exopolyphosphatase, exopolyphosphatase 1, exopolyphosphatase 2, PPXI, membrane-bound exopolyphosphatase, 40-kDa-exopolyphosphatase, high-molecular exopolyphosphatase, polyphosphate phosphatase, Ppx protein, PPX1, Nudix hydrolase, exopolyphosphatase, PPX2, NMB1467, MT0516, CT0099, CT1713, CJJ81176_0377, CJJ81176_1251, Rv0496, paPpx, TbNH4, TbDcp2, Tb927.6.2670, TbNH2, Tb927.5.4350, YHR201C, ZmPPX, Za10_0559, PPXMsed, Ppx/GppA phosphatase, Msed_0981, ecPpx
BRENDA pathways: degradation of aromatic, nitrogen containing compounds; non-pathway related; ppGpp biosynthesis; purine metabolism
KEGG pathways: Aminobenzoate degradation; Biosynthesis of secondary metabolites; Microbial metabolism in diverse environments; Purine metabolism
MetaCyc pathways: adenosine nucleotides degradation II; guanosine nucleotides degradation I; guanosine nucleotides degradation II; guanosine nucleotides degradation III; polyphosphate metabolism; ppGpp metabolism

Protein in Saccharomyces cerevisiae: studied in [Andreeva 1998, Lorenz 1994, Wurst 1994, Kulakovskaya 1997, Guranowski 1998, Andreeva 2004, Kulakovskaya 2005, Andreeva 2006, Kulakovskaya 2006, Lichko 2006b, Kulakovskaya 2004, Lichko 2006c, Andreeva 2008, Tammenkoski 2007, Lichko 2008]; PPX1 (P38698) (PPX1 (P38698): PPX1 mutant) [Lichko 2004a]; PPX1 mutant, two enzymes with different masses and biochemical properties [Lichko 2002a]; CRN mutant with inactive PPN1 gene, which is deficient in endopolyphosphatase activity [Lichko 2004b]; strains CRY, CRX, CRN and CNX [Lichko 2006a, Pestov 2005]; gene PPX1 [Ugochukwu 2007]; CRN and CNX strains,genes ppn1, and ppx1 [Lichko 2006d]; PPN1 (Q04119) (bifunctional exo- and endopolyphosphatase, ECs 3.6.1.10 and 3.6.1.11) [Andreeva 2015a]; PPN1 (Q04119) (bifunctional exo- and endopolyphosphatase, EC 3.6.1.11 and EC 3.6.1.10) [Andreeva 2015b]; PPX1 (P38698) [Andreeva 2019]
Reaction and mechanism in Saccharomyces cerevisiae: (polyphosphate)n + H2O = (polyphosphate)n-1 + phosphate (hydrolyzes poly-phosphates with an average chain length of 208 to 15 phosphate residues) [Andreeva 2004]
Natural substrates and products in Saccharomyces cerevisiae: (phosphate)n + H2O -> (phosphate)n-1 + phosphate [Lichko 2006c, Andreeva 2008, Ugochukwu 2007, Lichko 2006d]; PPN1 splitting long polyphosphate chains to shorter ones [Lichko 2008]; PPX1 splitting off phosphate from the end of the polyphosphate chain [Lichko 2008]
Substrates and products in Saccharomyces cerevisiae: (polyphosphate)n + H2O -> (polyphosphate)n-1 + phosphate (the activity with polyP15 is 85% of that with polyP208, the activity with polyP9 is 24% of that with polyP208) [Andreeva 1998]; adenosine 5'-tetraphosphate + H2O -> ATP + phosphate (7.3% of the activity with polyP208) [Andreeva 1998]; polyP15 + H2O -> polyP14 + phosphate [Andreeva 1998, Kulakovskaya 1997]; polyP208 + H2O -> polyP207 + phosphate [Andreeva 1998, Kulakovskaya 1997]; tripolyphosphate + H2O -> phosphate + ? (7.3% of the activity with polyP208) [Andreeva 1998]; (polyphosphate)n + H2O -> (polyphosphate)n-1 + phosphate (poly P9-10, polyP33-36) [Lorenz 1994]; polyP33-36 -> polyP32-35 + phosphate [Lorenz 1994]; polyP9-10 -> polyP8-9 + phosphate [Lorenz 1994]; tripolyphosphate + H2O -> phosphate + ? [Lorenz 1994, Wurst 1994, Kulakovskaya 1997]; (polyphosphate)n + H2O -> (polyphosphate)n-1 + phosphate (n = 10, 25, 50, 100, 250 or 500. n = 250 is the preferred substrate) [Wurst 1994]; polyP10 + H2O -> polyP9 + phosphate [Wurst 1994]; polyP100 + H2O -> polyP99 + phosphate [Wurst 1994]; polyP25 + H2O -> polyP24 + phosphate [Wurst 1994]; polyP250 + H2O -> polyP249 + phosphate [Wurst 1994]; polyP50 + H2O -> polyP49 + phosphate [Wurst 1994]; polyP500 -> polyP499 + phosphate [Wurst 1994]; polyP500 + H2O -> polyP499 + phosphate [Wurst 1994]; (polyphosphate)n + H2O -> (polyphosphate)n-1 + phosphate (polyP15, polyP208) [Kulakovskaya 1997]; adenosine 5'-tetraphosphate + H2O -> ATP + phosphate [Kulakovskaya 1997, Guranowski 1998]; guanosine-5'-tetraphosphate + H2O -> GTP + phosphate [Kulakovskaya 1997, Guranowski 1998]; (polyphosphate)n + H2O -> (polyphosphate)n-1 + phosphate [Guranowski 1998, Lichko 2004a, Andreeva 2004, Lichko 2002a, Lichko 2004b]; adenosine 5'-pentaphosphate + H2O -> ? [Guranowski 1998]; inosine tetraphosphate + H2O -> ITP + phosphate [Guranowski 1998]; (25R)-3beta-hydroxycholest-5-en-27-oate + H2O -> ? [Lichko 2004a]; polyphosphate 15 + H2O -> polyphosphate 14 + phosphate [Lichko 2004a, Andreeva 2004]; polyphosphate 208 + H2O -> polyphosphate 207 + phosphate [Lichko 2004a, Andreeva 2004, Lichko 2006a]; polyphosphate 3 + H2O -> polyphosphate 2 + phosphate [Lichko 2004a, Andreeva 2004]; ATP, diphosphate and p-nitrophenyl phosphate are not substrates [Andreeva 2004]; (polyphosphate)n + H2O -> (polyphosphate)n-1 + phosphate (chain length of 10-200 phosphate residues) [Andreeva 2006]; polyphosphate + H2O -> ? (chain length of more than 45 phosphate residues) [Lichko 2006a]
Substrates and products in Saccharomyces cerevisiae: polyphosphate 188 + H2O -> polyphosphate 187 + phosphate [Pestov 2005]; (phosphate)n + H2O -> (phosphate)n-1 + phosphate [Tammenkoski 2007]; (phosphate)n + H2O -> (phosphate)n-1 + phosphate (the cytosolic exopolyphosphatase that processively cleaves the terminal phosphate group from the polyphosphate chain, until inorganic diphosphate is all that remains, structure of the substrate binding channel, overview) [Ugochukwu 2007]; (phosphate)15 + H2O -> (phosphate)14 + phosphate (88% of the activity with (phosphate)25) [Andreeva 2015a]; (phosphate)208 + H2O -> (phosphate)207 + phosphate (100% activity) [Andreeva 2015a]; (phosphate)25 + H2O -> (phosphate)24 + phosphate (100% activity) [Andreeva 2015a]; (phosphate)3 + H2O -> (phosphate)2 + phosphate (14% of the activity with (phosphate)25) [Andreeva 2015a]; (phosphate)45 + H2O -> (phosphate)44 + phosphate (100% activity) [Andreeva 2015a]; (phosphate)9 + H2O -> (phosphate)8 + phosphate (45% of the activity with (phosphate)25) [Andreeva 2015a]; (phosphate)15 + H2O -> (phosphate)14 + phosphate [Andreeva 2015b]; (phosphate)208 + H2O -> (phosphate)207 + phosphate (product: reaction continues to a chain length of about 15 residues) [Andreeva 2015b]; (phosphate)3 + H2O -> (phosphate)2 + phosphate [Andreeva 2015b]; enzyme is a bifunctional exo- and endopolyphosphatase, activities of EC 3.6.1.11 and EC 3.6.1.10, respectively. No activity with diphosphate, ATP and 4-nitrophenylphosphate [Andreeva 2015b]; cAMP + H2O -> adenosine + phosphate [Andreeva 2019]; diphosphate + H2O -> 2 phosphate (only in presence of Co2+, not with Mg2+, reaction of EC 3.6.1.1) [Andreeva 2019]; GTP + H2O -> GDP + phosphate [Andreeva 2019]; guanosine tetraphosphate + H2O -> guanosine triphosphate + phosphate [Andreeva 2019]; Ppx1 has high exopolyphosphatase activity (EC 3.6.1.11), but no endopolyphosphatase activity (EC 3.6.1.10). The Ppx1 activity with guanosine tetraphosphate is nearly 80% of activity with long-chain polyphosphates. Ppx1 does not hydrolyze ATP and dATP. Exopolyphosphatases (polyphosphate phosphohydrolases, EC 3.6.1.11) cleave phosphate from the end of the polyphosphate chain [Andreeva 2019]; polyphosphate208 + H2O -> ? [Andreeva 2019]; polyphosphate3 + H2O -> diphosphate + phosphate [Andreeva 2019]
Metals and ions in Saccharomyces cerevisiae: Co2+ (stimulated by divalent cations, Co2+ is the best stimulator, 6fold at 0.05 mM) [Andreeva 1998]; Mg2+ (stimulates) [Andreeva 1998]; Zn2+ (stimulates) [Andreeva 1998]; Co2+ (5 mM, 108% of the activation by Mg2+) [Lorenz 1994]; Fe2+ (5 mM, 34% of the activation by Mg2+) [Lorenz 1994]; Mg2+ (required, optimal activity at 5 mM) [Lorenz 1994]; Ni2+ (5 mM, 32% of the activation by Mg2+) [Lorenz 1994]; Co2+ (2 mM CoCl2, 2.5fold stimulation) [Wurst 1994]; Mg2+ (1-10 mM, about 7fold activation) [Wurst 1994]; Mn2+ (1-10 mM, 3-5fold stimulation) [Wurst 1994]; Co2+ (divalent cation required, order of decreasing stimulation: Co2+, Mn2+, Mg2+, Ni2+) [Guranowski 1998]; Mg2+ (divalent cation required, order of decreasing stimulation: Co2+, Mn2+, Mg2+, Ni2+) [Guranowski 1998]; Mn2+ (divalent cation required, order of decreasing stimulation: Co2+, Mn2+, Mg2+, Ni2+) [Guranowski 1998]; Ni2+ (divalent cation required, order of decreasing stimulation: Co2+, Mn2+, Mg2+, Ni2+) [Guranowski 1998]; Co2+ (best activator) [Lichko 2004a]; Co2+ (0.1 mM, 31fold activity enhancement) [Lichko 2004a]; K+ (slight activation) [Lichko 2004a]; K+ (100 mM, 30% activity enhancement) [Lichko 2004a]; Mg2+ (2.5 mM, 15fold activity enhancement) [Lichko 2004a]; NH4+ (slight activation) [Lichko 2004a]; NH4+ (100 mM, 35% activity enhancement) [Lichko 2004a]; Co2+ (6fold activation at 0.1 mM) [Andreeva 2004]; Co2+ (0.1 mM, 6fold activity stimulation) [Andreeva 2004]; KCl (50 and 200 mM, 39 and 38% activity enhancement, respectively) [Andreeva 2004]; Mg2+ (2fold activation at 0.1 mM) [Andreeva 2004]; Mg2+ (0.1 mM MgSO4, 5% activity loss) [Andreeva 2004]; Mg2+ (1 mM, 2fold activity enhancement) [Andreeva 2004]; stimulated by divalent cations to a lesser extent [Andreeva 2004]; NaCl (50 and 200 mM, 46 and 42% activity enhancement, respectively) [Andreeva 2004]; NH4Cl (50 and 200 mM, 42 and 67% activity enhancement, respectively) [Andreeva 2004]; Zn2+ (1.5fold activation at 0.1 mM) [Andreeva 2004]; Zn2+ (0.1 mM ZnSO4, 76% activity loss) [Andreeva 2004]; Mg2+ (single tight binding site for Mg2+) [Tammenkoski 2007]; Co2+ (2.5fold activation) [Lichko 2006d]; Mg2+ (1.6fold activation) [Lichko 2006d]; Co2+ (best activator, maximum activation at 0.1 mM) [Andreeva 2015a]; Mg2+ (poor activation) [Andreeva 2015a]; Mn2+ (poor activition) [Andreeva 2015a]; Co2+ (Co2+ stimulates phosphate release from the polyphosphate chain end) [Andreeva 2015b]
Activators (+) in Saccharomyces cerevisiae: arginine (stimulates) [Andreeva 1998]; RNA does not alter the nuclear exopolyphosphatase activity [Lichko 2004a]; polylysine (100 mg/l, 2fold activity enhancement) [Lichko 2004a]; ammonium chloride (200 mM, stimulates almost twofold in the presence and absence of 0.1 mM Co2+) [Andreeva 2015a]
Inhibitors (-) in Saccharomyces cerevisiae: diphosphate (1 mM, 48% inhibition) [Andreeva 1998]; EDTA [Andreeva 1998, Lichko 2008]; heparin [Andreeva 1998, Kulakovskaya 1997, Andreeva 2008, Lichko 2008, Andreeva 2015a]; iodoacetamide (10 mM, 2% inhibition) [Andreeva 1998]; Mg2+ (0.05 mM, 30% inhibition in a reaction mixture containing Co2+ at its optimal concentration) [Andreeva 1998]; NaF (10 mM, 20% inhibition) [Andreeva 1998]; tripolyphosphate (1 mM, 62% inhibition) [Andreeva 1998]; Zn2+ (0.05 mM, 71% inhibition in a reaction mixture containing Co2+ at its optimal concentration) [Andreeva 1998]; Ca2+ (competitive with respect to Mg2+) [Lorenz 1994]; Cu2+ [Lorenz 1994]; diphosphate (competitive) [Lorenz 1994]; NaCl (400 mM, about 41% loss of activity) [Lorenz 1994]; o-vanadate (10 mM, nearly complete inhibition) [Lorenz 1994]; phosphate (no effect) [Lorenz 1994]; CHES buffer (20 mM) [Wurst 1994]; MES buffer (20 mM) [Wurst 1994]; spermidine (0.17 mM, 50% loss of activity) [Wurst 1994]; Ammonium molybdate [Guranowski 1998]; o-vanadate [Guranowski 1998]; ZnCl2 [Guranowski 1998]; heparin (20 mg/l, 85% activity loss; 85% inhibition at 0.02 mg /ml) [Lichko 2004a]; not inhibited by 1 mM sodium fluoride [Lichko 2004a]; diphosphate (1 mM, 24% activity loss; 25% inactivation at 1 mM) [Andreeva 2004]; dithiothreitol (0.1 mM, 13% activity loss) [Andreeva 2004]; EDTA (0.1 mM, 100% activity loss; complete inactivation at 0.1 mM) [Andreeva 2004]; heparin (1 mg/l 65% activity loss, 10 mg/l 95% activity loss; 95% inactivation at 0.01 mg /ml) [Andreeva 2004]; iodoacetamide (10 mM, 26% activity loss; 25% inactivation at 10 mM) [Andreeva 2004]; not inhibited by antibodies suppressing the activity of 40 kDa-exopolyphosphatase [Andreeva 2004]; NaF (10 mM, 9% activity loss) [Andreeva 2004]; polyphosphate 3 (1mM, 4% activity loss) [Andreeva 2004]; heparin (inhibits both low and high molecular mass enzymes) [Lichko 2002a]; NaF (selective inhibition of the high molecular mass enzyme) [Lichko 2002a]; in the presence of Mg2+, the enzyme shows a polyphosphate chain fragmentation activity. ATP inhibits while ADP activates endopolyphosphatase activity in the presence of Mg2+ [Andreeva 2015b]; heparin (inhibits the endopolyphosphatase activity by 50% at 0.05 mg/ml) [Andreeva 2019]
IC50 in Saccharomyces cerevisiae: for heparin (50% inhibition around 1 mg/L) [Andreeva 2015a]
KM in Saccharomyces cerevisiae: 0.0024 mM for polyP208 [Andreeva 1998]; 0.093 mM for polyP15 [Andreeva 1998]; 0.0013 mM for polyP33-36 [Lorenz 1994]; 0.033 mM for polyP9-10 [Lorenz 1994]; 0.41 mM for tripolyphosphate [Lorenz 1994]; 0.000004 mM for polyP250 [Wurst 1994]; 0.000024 mM for polyP100 [Wurst 1994]; 0.00005 mM for polyP500 [Wurst 1994]; 0.00006 mM for polyP50 [Wurst 1994]; 0.00016 mM for polyP25 [Wurst 1994]; 0.0039 mM for polyP10 [Wurst 1994]; 0.14 mM for tripolyphosphate [Wurst 1994]; 0.0012 mM for polyP208 [Kulakovskaya 1997]; 0.011 mM for polyP15 [Kulakovskaya 1997]; 0.08 mM for guanosine-5'-tetraphosphate [Kulakovskaya 1997]; 0.1 mM for adenosine-5'-tetraphosphate [Kulakovskaya 1997]; 0.39 mM for tripolyphosphate [Kulakovskaya 1997]; 0.08 mM for adenosine 5'-tetraphosphate (at pH 4.8, 50 mM sodium acetate, 5 mM CoCl2) [Guranowski 1998]; 0.025 mM for (Polyphosphate)n (n = 208) [Lichko 2004a]; 0.025 mM for (25R)-3beta-hydroxycholest-5-en-27-oate (polyphosphate 208, in the presence of 2.5 mM Mg2+) [Lichko 2004a]; 0.133 mM for (Polyphosphate)n (n = 15) [Lichko 2004a]; 0.133 mM for (25R)-3beta-hydroxycholest-5-en-27-oate (polyphosphate 15, in the presence of 2.5 mM Mg2+) [Lichko 2004a]; 0.0035 mM for (Polyphosphate)n (n = 208, pH 7.2, 30°C) [Andreeva 2004]; 0.075 mM for (Polyphosphate)n (n = 15, pH 7.2, 30°C) [Andreeva 2004]; 1.1 mM for (Polyphosphate)n (n = 3, pH 7.2, 30°C) [Andreeva 2004]; 3.5 mM for polyphosphate 208 [Andreeva 2004]; 75 mM for polyphosphate 15 [Andreeva 2004]; 1100 mM for polyphosphate 3 [Andreeva 2004]; 0.0035 mM for Polyphosphate (208 phosphate residues, pH 7.2) [Andreeva 2006]; 0.075 mM for Polyphosphate (15 phosphate residues, pH 7.2) [Andreeva 2006]; 1.1 mM for Polyphosphate (3 phosphate residues, pH 7.2) [Andreeva 2006]; steady-state kinetic analysis [Tammenkoski 2007]; 5 mM for Polyphosphate (pH 7.2, 25°C, recombinant wild-type enzyme) [Tammenkoski 2007]; 6 mM for Polyphosphate (pH 7.2, 25°C, recombinant mutant H149N) [Tammenkoski 2007]; 7.5 mM for Polyphosphate (pH 7.2, 25°C, recombinant mutant H148N) [Tammenkoski 2007]; 9 mM for Polyphosphate (pH 7.2, 25°C, recombinant mutant N35H) [Tammenkoski 2007]; 12 mM for Polyphosphate (pH 7.2, 25°C, recombinant mutant D127N) [Tammenkoski 2007]; 0.0033 mM for cAMP (pH 7.2, 30°C, recombinant enzyme) [Andreeva 2019]
kcat in Saccharomyces cerevisiae: 81 s-1 for polyP33-36 [Lorenz 1994]; 90 s-1 for polyP9-10 [Lorenz 1994]; 143 s-1 for tripolyphosphate [Lorenz 1994]; 1 s-1 for polyP500 [Wurst 1994]; 1.2 s-1 for polyP250 [Wurst 1994]; 3.3 s-1 for polyP100 [Wurst 1994]; 8.4 s-1 for polyP50 [Wurst 1994]; 15 s-1 for polyP25 [Wurst 1994]; 63 s-1 for polyP10 [Wurst 1994]; 180 s-1 for tripolyphosphate [Wurst 1994]; 40 s-1 for adenosine-5'-pentaphosphate [Guranowski 1998]; 723 s-1 for adenosine 5'-tetraphosphate [Guranowski 1998]; 0.14 s-1 for Polyphosphate (pH 7.2, 25°C, recombinant mutant D127N) [Tammenkoski 2007]; 0.52 s-1 for Polyphosphate (pH 7.2, 25°C, recombinant mutant H149N) [Tammenkoski 2007]; 0.66 s-1 for Polyphosphate (pH 7.2, 25°C, recombinant mutant H148N) [Tammenkoski 2007]; 2.2 s-1 for Polyphosphate (pH 7.2, 25°C, recombinant mutant N35H) [Tammenkoski 2007]; 1150 s-1 for Polyphosphate (pH 7.2, 25°C, recombinant wild-type enzyme) [Tammenkoski 2007]; 1550 s-1 for (Phosphate)n (37°C, recombinant enzyme) [Ugochukwu 2007]
Specific activity in Saccharomyces cerevisiae: 60 µmol/min/mg [Andreeva 1998]; 0.04 µmol/min/mg (1.25 mM diphosphate as substrate, in the presence of 2.5 mM Mg2+) [Lichko 2004a]; 0.05 µmol/min/mg (1.25 mM polyphosphate 3 as substrate, in the presence of 2.5 mM Mg2+) [Lichko 2004a]; 0.095 µmol/min/mg (0.01 mM polyphosphate 208 as substrate, in the presence of 2.5 mM Mg2+) [Lichko 2004a]; 0.1 µmol/min/mg (0.13 mM polyphosphate 15 as substrate, in the presence of 2.5 mM Mg2+) [Lichko 2004a]; 0.21 µmol/min/mg (0.13 mM polyphosphate 15 as substrate, in the presence of 1 mM Co2+) [Lichko 2004a]; 0.23 µmol/min/mg (0.13 mM polyphosphate 15 as substrate, in the presence of 0.1 mM Co2+) [Lichko 2004a]; 0.28 µmol/min/mg (0.01 mM polyphosphate 208 as substrate, in the presence of 1 mM Co2+) [Lichko 2004a]; 0.3 µmol/min/mg (2.0 mM polyphosphate 208 as substrate, in the presence of 0.1 mM Co2+) [Lichko 2004a]; no specific activity on diphosphate, ATP and p-nitrophenyl phosphate [Andreeva 2004]; 0.47 µmol/min/mg (enzyme from cystosol) [Andreeva 2004]; 1.11 µmol/min/mg (after ammonium sulfate precipitation) [Andreeva 2004]; 5 µmol/min/mg (after DEAE-Toyopearl 650 M column chromatography) [Andreeva 2004]; 150 µmol/min/mg (pH 7.2, 30°C, polyP208 as substrate) [Andreeva 2004]; 150 µmol/min/mg (after 319fold purification with heparin agarose, at 30°C in 1 ml of reaction mixture containing 50 mM Tris-HCl buffer, pH 7.2, 0.1 mM CoSO4, 200 mM ammonium chloride, and 0.01 mM polyphosphate 208) [Andreeva 2004]; the exopolyphosphatase activity is reduced 6.5fold in the mutant CRN lacking endopolyphosphatase activity [Lichko 2004b]; 0.014 µmol/min/mg (40-kDa-exopolyphosphatase from Saccharomyces cerevisiae strain CRN grown on glucose) [Pestov 2005]; 0.034 µmol/min/mg (membrane-bound form of exopolyphospatase from Saccharomyces cerevisiae strain CRX grown on lactate) [Pestov 2005]; 0.034 µmol/min/mg (membrane-bound form of exopolyphospatase from Saccharomyces cerevisiae strain CRY grown on lactate) [Pestov 2005]; 0.035 µmol/min/mg (high-molecular weight exopolyphosphatase from Saccharomyces cerevisiae strain CRX grown on glucose) [Pestov 2005]; 0.058 µmol/min/mg (soluble form of exopolyphospatase from Saccharomyces cerevisiae strain CRX grown on lactate) [Pestov 2005]; 0.08 µmol/min/mg (membrane-bound exopolyphosphatase from Saccharomyces cerevisiae strain CRX grown on glucose) [Pestov 2005]; 0.097 µmol/min/mg (membrane-bound exopolyphosphatase from Saccharomyces cerevisiae strain CRY grown on glucose) [Pestov 2005]
Specific activity in Saccharomyces cerevisiae: 0.119 µmol/min/mg (soluble form of exopolyphospatase from Saccharomyces cerevisiae strain CRY grown on lactate) [Pestov 2005]; 0.136 µmol/min/mg (40-kDa-exopolyphosphatase from Saccharomyces cerevisiae strain CRY grown on glucose) [Pestov 2005]; polyphosphate levels in different cell compartments, overview [Lichko 2006c]; 2070 µmol/min/mg (purified recombinant enzyme) [Ugochukwu 2007]; polyphosphate hydrolysis in the CRX strain cytosol completes in 120 min [Lichko 2008]; 0.006 µmol/min/mg (strain CRX with inactivated ppx1 and ppN1 gene, cytosol preparation in exponential growth phase in phosphate-deficient medium) [Lichko 2008]; 0.01 µmol/min/mg (strain CRX with inactivated ppx1 and ppN1 gene, cytosol preparation in exponential growth phase in phosphate-rich medium) [Lichko 2008]; 0.04 µmol/min/mg (strain CRX with inactivated ppx1 gene, cytosol preparation in exponential growth phase in phosphate-rich medium) [Lichko 2008]; 0.055 µmol/min/mg (strain CRX with inactivated ppx1 gene, cytosol preparation in exponential growth phase in phosphate-deficient medium) [Lichko 2008]; 0.07 µmol/min/mg (strain CRX with inactivated ppn1 gene, cytosol preparation in exponential growth phase in phosphate-rich medium) [Lichko 2008]; 0.095 µmol/min/mg (strain CRX with inactivated ppn1 gene, cytosol preparation in exponential growth phase in phosphate-deficient medium) [Lichko 2008]; 0.1 µmol/min/mg (parent strain CRY, cytosol preparation in exponential growth phase in phosphate-deficient medium) [Lichko 2008]; 0.18 µmol/min/mg (parent strain CRY, cytosol preparation in exponential growth phase in phosphate-rich medium) [Lichko 2008]; 3-8 µmol/min/mg (substrate (phosphate)3, presence of 0.1 mM Co2+, pH 7.2, 30°C) [Andreeva 2015b]; 240 µmol/min/mg (substrate (phosphate)15, presence of 0.1 mM Co2+, pH 7.2, 30°C) [Andreeva 2015b]; 290 µmol/min/mg (substrate (phosphate)208, presence of 0.1 mM Co2+, pH 7.2, 30°C) [Andreeva 2015b]; 240 µmol/min/mg (purified recombinant enzyme, pH 7.2, 30°C) [Andreeva 2019]
Function in Saccharomyces cerevisiae: physiological function (strong constitutive overexpression of exopolyphosphatase PPN1 results in 28- and 11fold increase in activity compared to the PPN1 mutant and wild-type strains, respectively. The content of acid-soluble polyphosphate decreases about 6fold and the content of acid-insoluble polyphosphate decreases about 2.5fold in the cells of the transformant compared to the mutant strain) [Andreeva 2015a]; evolution (the enzyme belongs to the DHH family of phosphoesterases. Polyphosphatases Ppx1, Ppn1, Ddp1, and Ppn2 show distinct substrate specificities and levels of endo- and exopolyphosphatase activities, as well as distinct patterns of stimulation by metal ions. The differences in the mode of polyphosphate hydrolysis, substrate specificity, metal ion dependence and cell localization suggest distinct roles of these enzymes in yeast) [Andreeva 2019]; metabolism (the enzyme PPN1 shows only exopolyphosphatase activity) [Andreeva 2019]
Localisation in Saccharomyces cerevisiae: vacuole [Andreeva 1998, Lichko 2006a, Lichko 2006b, Lichko 2008]; cytosol [Kulakovskaya 1997, Andreeva 2004, Lichko 2002a, Lichko 2004b, Kulakovskaya 2005, Andreeva 2006, Lichko 2006a, Lichko 2006b, Kulakovskaya 2004, Andreeva 2008, Tammenkoski 2007, Ugochukwu 2007, Lichko 2008]; nucleus [Lichko 2004a, Lichko 2006a, Lichko 2008]; mitochondrion [Lichko 2006a, Pestov 2005, Andreeva 2008]; cytosol (PPN1) [Lichko 2006c]; mitochondrion (PPN1) [Lichko 2006c]; nucleus (PPN1) [Lichko 2006c]; vacuole (PPN1) [Lichko 2006c]; polyP metabolism in cytosol and mitochondria is substantially dependent on the carbon source, acid-soluble polyP accumulates mainly in cytosol using either glucose or ethanol. The level of the accumulation is lower during growth on ethanol compared to that on glucose. Increase in polyP content in mitochondria occurs during growth on glucose, but not on ethanol. In cytosol the activity of exopolyphosphatase PPN1 is increased and the activity of exopolyphosphatase PPX1 is decreased independently of the carbon source under phosphate surplus conditions, overview. Growth on ethanol induces exopolyphosphatase PPN1 in the soluble mitochondrial fraction, while during growth on glucose only exopolyphosphatase PPX1 is present in this fraction [Andreeva 2008]; nucleus (nuclear exopolyphosphatase activity does not depend on the growth phase) [Lichko 2006d]; cell envelope [Lichko 2008]; cytosol (appears in the cytosol under PPX1 inactivation) [Lichko 2008]; mitochondrial membrane [Lichko 2008]; mitochondrion (soluble fraction) [Lichko 2008]; cytosol (42% of the activity in the lysate) [Andreeva 2015a]; vacuole (20% of the activity in the lysate) [Andreeva 2015a]
Post-translational modification in Saccharomyces cerevisiae: proteolytic modification (PPN1 gene encodes a polypeptide with the predicted molecular mass of 78 kDa, the monomer molecular mass of the mature PPN1 is about 33-35 kDa) [Andreeva 2015b]
Variants in Saccharomyces cerevisiae: inactivation of the PPX1 gene has no effect on the polyP metabolism under cultivation of the yeast in medium with glucose and phosphate, while inactivation of the PPN1 gene results in elimination of the high-molecular-mass exopolyphosphatases of the cytosol, nuclei, vacuoles, and mitochondria of Saccharomyces cerevisiae, PPN1 inactivation has negligible effect on polyP levels, it results in increase in the long-chain polyPs in all the compartments under study [Lichko 2006c]; D127E (site-directed mutagenesis, the mutant shows reduced the Mg2+ affinity of the tight binding site compared to the wild-type enzyme, the activaion by divalent cations differs between wild-type and mutant enzymes, overview) [Tammenkoski 2007]; D127N (site-directed mutagenesis, the mutant shows reduced the Mg2+ affinity of the tight binding site compared to the wild-type enzyme, the activaion by divalent cations differs between wild-type and mutant enzymes, overview) [Tammenkoski 2007]; H148N (site-directed mutagenesis, the mutant shows increased Km and reduced kcat in comparison to the wild-type enzyme, the activaion by divalent cations differs between wild-type and mutant enzymes, overview) [Tammenkoski 2007]; H149N (site-directed mutagenesis, the mutant shows increased Km and reduced kcat in comparison to the wild-type enzyme, the activaion by divalent cations differs between wild-type and mutant enzymes, overview) [Tammenkoski 2007]; mutation of conserved residues Asp127, His148, His149 , and Asn35 lead to reduced activity compared to the wild-type enzyme [Tammenkoski 2007]; N35H (site-directed mutagenesis, the mutant shows reduced the Mg2+ affinity of the tight binding site compared to the wild-type enzyme, the activation by divalent cations differs between wild-type and mutant enzymes, overview) [Tammenkoski 2007]; inactivation of PPN1 affects the polyP level in the nuclei insignificantly in the stationary phase, while in the exponential phase the level increases 2.3fold as compared with the parent strain of Saccharomyces cerevisiae, overview [Lichko 2006d]; construction of a Saccharomyces cerevisiae strain CRN overexpressing Ppn2 polyphosphatase and comparison the properties of polyphosphatases Ppn2, Ppx1, Ppn1, and Ddp1 purified from overexpressing strains of Saccharomyces cerevisiae, overview. Construction of deletion mutant DELTAppx1, that shows increased polyphosphate levels [Andreeva 2019]
Subunits in Saccharomyces cerevisiae: tetramer (4 * 55000, SDS-PAGE) [Andreeva 1998]; monomer (1 * 28000, SDS-PAGE) [Lorenz 1994]; monomer (1 * 420000, SDS-PAGE) [Wurst 1994]; x * 32000 + x * 35000, polyphosphate seems to stabilize the complex [Andreeva 2004]; x * 45058, recombinant enzyme, mass spectrometry [Ugochukwu 2007]; x * 45000, SDS-PAGE [Lichko 2006d]; x * 33000, SDS-PAGE [Andreeva 2015a]; monomer (1 * 45050, SDS-PAGE) [Andreeva 2019]
Molecular weight in Saccharomyces cerevisiae: 55000 Da (4 * 55000, SDS-PAGE) [Andreeva 1998]; 245000 Da (gel filtration) [Andreeva 1998]; 28000 Da (gel filtration) [Lorenz 1994]; 35000 Da (gel filtration) [Wurst 1994]; 420000 Da (1 * 420000, SDS-PAGE) [Wurst 1994]; 200000 Da (gel filtration) [Lichko 2004a]; 200000 Da (gel filtration on Superose 6) [Lichko 2004a]; 32000 Da (x * 32000 + x * 35000, polyphosphate seems to stabilize the complex) [Andreeva 2004]; 35000 Da (x * 32000 + x * 35000, polyphosphate seems to stabilize the complex) [Andreeva 2004]; 125000 Da (Superose 6 column gel filtration, active but unstable enzyme complex) [Andreeva 2004]; 500000 Da (Superose 6 column gel filtration, stable enzyme complex composed of two polypeptides of 32 and 35 kDa and apparently polyphosphates) [Andreeva 2004]; 40000 Da (Sephacryl S-300 gel filtration) [Kulakovskaya 2005]; 500000 Da (Sephacryl S-300 gel filtration) [Kulakovskaya 2005]; 33000 Da (SDS-PAGE, probably a product of mRNA splicing or/and protein processing) [Andreeva 2006]; 78000 Da (MALDI-TOF) [Andreeva 2006]; 40000 Da [Lichko 2006a]; 440000 Da [Lichko 2006b]; 40000 Da (exopolyphosphatase 1) [Kulakovskaya 2004]; 45000 Da (about, PPX1) [Lichko 2006c]; 120000-830000 Da (PPN1) [Lichko 2006c]; 45058 Da (x * 45058, recombinant enzyme, mass spectrometry) [Ugochukwu 2007]; 45000 Da (x * 45000, SDS-PAGE) [Lichko 2006d]; 45000 Da (determined by gel filtration) [Lichko 2008]; 450000 Da (determined by gel filtration) [Lichko 2008]; 33000 Da (x * 33000, SDS-PAGE) [Andreeva 2015a]
pH optimum in Saccharomyces cerevisiae: 7 (about) [Andreeva 1998]; 7.5 [Lorenz 1994]; 6.8-8.8 [Wurst 1994]; 4.8 (in presence of Co2+) [Guranowski 1998]; 7 [Andreeva 2004]; 7.2 (assay at) [Tammenkoski 2007, Lichko 2006d, Andreeva 2019]
pH range in Saccharomyces cerevisiae: 6-9 (45-55% of maximal activity at pH 6.0 and at pH 9.0) [Lorenz 1994]; 3.8-7.2 (50% of maximal activity at pH 3.8 and at pH 7.2) [Guranowski 1998]; 4.2-9.5 [Tammenkoski 2007]
Temperature optimum in Saccharomyces cerevisiae: 47 °C [Wurst 1994]; 25 °C (assay at) [Tammenkoski 2007]; 30 °C (assay at) [Lichko 2006d, Andreeva 2019]
Temperature range in Saccharomyces cerevisiae: 30-53 °C (30°C: about 30% of maximal activity, 53°C: about 40% of maximal activity) [Wurst 1994]
pH stability in Saccharomyces cerevisiae: 4 (4°C, 48 h, 95% loss of activity) [Lorenz 1994]; 5 (4°C, 48 h, 66% loss of activity) [Lorenz 1994]; 6 (4°C, 48 h, 21% loss of activity) [Lorenz 1994]; 7 (4°C, 48 h, 5% loss of activity) [Lorenz 1994]; 7.5-8 (4°C, 48 h, stable) [Lorenz 1994]; 9 (4°C, 48 h, 11% loss of activity) [Lorenz 1994]; 10 (4°C, 48 h, 95% loss of activity) [Lorenz 1994]
Stability in Saccharomyces cerevisiae: repeated freezing and thawing destroys activity [Lorenz 1994]; more than 90% loss of activity after freezing in liquid nitrogen and subsequent thawing [Wurst 1994]; addition of 0.05 mM CoSO4 does not increase the enzyme stability independent of the presence of Triton X-100 [Andreeva 2004]
Storage in Saccharomyces cerevisiae: -20°C, 50 mM Tris-HCl buffer, pH 7.6, 10 mM MgCl2, 0.5 mM EDTA, 150 mM NaCl, 20% loss of activity after 2 months [Lorenz 1994]; 4°C, in absence of detergents, complete loss of activity after 24 h, can be stabilized by 0.1% Triton X-100 and protease inhibitors [Lorenz 1994]; -4°C, 0.1% Triton X-100, 1M KCl, 4 days, no activity loss [Andreeva 2004]; -4°C, enzyme desorbed from heparin-agarose with 1 M KCl and 0.1% Triton X-100, 4 days, no loss of activity [Andreeva 2004]; 4°C, enzyme obtained by desorption with polyphosphate, 2 h, 30% loss of activity [Andreeva 2004]; 92°C, in the presence of 0.1% Triton X-100, 5 days, 8% loss of activity of the partially purified exopolyphosphatase preparation after DEAE-Toyopearl chromatography [Andreeva 2004]; 92°C, without 0.1% Triton X-100, 5 days, 66% loss of activity of the partially purified exopolyphosphatase preparation after DEAE-Toyopearl chromatography [Andreeva 2004]
Crystal structure in Saccharomyces cerevisiae: enzxme in complex with phosphate, sulfate, or ATP, X-ray diffraction structure determination and analysis at 1.6, 1.8, and 1.9 A resolution, multiple isomorphous replacement with anomalous scattering technique [Ugochukwu 2007]

References:
[Andreeva 1998] Andreeva, N.A.; Kulakovskaya, T.V.; Kualev, I.S. Purification and properties of exopolyphosphatase isolated from Saccharomyces cerevisiae vacuoles (1998), FEBS Lett., 429, 194-196.
[Lorenz 1994] Lorenz, B.; Mueller, W.E.G.; Kualev, I.S.; Schroeder, H.C. Purification and characterization of an exopolyphosphatase from Saccharomyces cerevisiae (1994), J. Biol. Chem., 269, 22198-22204.
[Wurst 1994] Wurst, H.; Kornberg, A. A soluble exopolyphosphatase of Saccharomyces cerevisiae. Purification and characterization (1994), J. Biol. Chem., 269, 10996-11001.
[Kulakovskaya 1997] Kulakovskaya, T.V.; Andreeva, N.A.; Kualev, I.S. Adenosine-5'-tetraphosphate and guanosine-5'-tetraphosphate: new substrates of the cytosolic exopolyphosphatase of the yeast Saccharomyces cerevisiae (1997), Biochemistry, 62, 1051-1052.
[Guranowski 1998] Guranowski, A.; Starzynska, E.; Barnes, L.D.; Robinson, A.K.; Liu, S. Adenosine 5'-tetraphosphate phosphohydrolase activity is an inherent property of soluble exopolyphosphatase from yeast Saccharomyces cerevisiae (1998), Biochim. Biophys. Acta, 1380, 232-238.
[Lichko 2004a] Lichko, L.P.; Kulakovskaya, T.V.; Kulaev, I.S. Partial purification and characterization of nuclear exopolyphosphatase from Saccharomyces cerevisiae strain with inactivated PPX1 gene encoding a major yeast exopolyphosphatase (2004), Biochemistry, 69, 270-274.
[Andreeva 2004] Andreeva, N.A.; Kulakovskaya, T.V.; Kulaev, I.S. Purification and properties of exopolyphosphatase from the cytosol of Saccharomyces cerevisiae not encoded by the PPX1 gene (2004), Biochemistry, 69, 387-393.
[Lichko 2002a] Lichko, L.; Kulakovskaya, T.; Kulaev, I. Effect of PPX1 inactivation on exopolyphosphatases of different cell compartments of the yeast Saccharomyces cerevisiae (2002), Biochim. Biophys. Acta, 1599, 102-105.
[Lichko 2004b] Lichko, L.; Kulakovskaya, T.; Kulaev, I. Inactivation of endopolyphosphatase gene PPN1 results in inhibition of expression of exopolyphosphatase PPX1 and high-molecular-mass exopolyphosphatase not encoded by PPX1 in Saccharomyces cerevisiae (2004), Biochim. Biophys. Acta, 1674, 98-102.
[Kulakovskaya 2005] Kulakovskaya, T.V.; Andreeva, N.A.; Trilisenko, L.V.; Suetin, S.V.; Vagabov, V.M.; Kulaev, I.S. Accumulation of polyphosphates and expression of high molecular weight exopolyphosphatase in the yeast Saccharomyces cerevisiae (2005), Biochemistry, 70, 980-985.
[Andreeva 2006] Andreeva, N.A.; Kulakovskaya, T.V.; Kulaev, I.S. High Molecular Mass Exopolyphosphatase from the Cytosol of the Yeast Saccharomyces cerevisiae Is Encoded by the PPN1 Gene (2006), Biochemistry (Moscow), 71, 975-977.
[Lichko 2006a] Lichko, L.; Kulakovskaya, T.; Pestov, N.; Kulaev, I. Inorganic polyphosphates and exopolyphosphatases in cell compartments of the yeast Saccharomyces cerevisiae under inactivation of PPX1 and PPN1 genes (2006), Biosci. Rep., 26, 45-54.
[Pestov 2005] Pestov, N.A.; Kulakovskaya, T.V.; Kulaev, I.S. Effects of inactivation of the PPN1 gene on exopolyphosphatases, inorganic polyphosphates and function of mitochondria in the yeast Saccharomyces cerevisiae (2005), FEMS Yeast Res., 5, 823-828.
[Kulakovskaya 2006] Kulakovskaya, T.V.; Trilisenko, L.V.; Lichko, L.P.; Vagabov, V.M.; Kulaev, I.S. The effect of inactivation of the exo- and endopolyphosphatase genes PPX1 and PPN1 on the level of different polyphosphates in the yeast Saccharomyces cerevisiae (2006), Microbiology, 75, 25-28.
[Lichko 2006b] Lichko, L.P.; Kulakovskaya, T.V.; Pestov, N.A.; Kulaev, I.S. Inactivation of the PPN1 gene exerts different effects on the metabolism of inorganic polyphosphates in the cytosol and the vacuoles of the yeast Saccharomyces cerevisiae (2006), Microbiology, 75, 253-258.
[Kulakovskaya 2004] Kulakovskaya, T.V.; Andreeva, N.A.; Trilisenko, L.V.; Vagabov, V.M.; Kulaev, I.S. Two exopolyphosphatases in Saccharomyces cerevisiae cytosol at different culture conditions (2004), Process Biochem., 39, 1625-1630.
[Lichko 2006c] Lichko, L.P.; Kulakovskaya, T.V.; Kulaev, I.S. Inorganic polyphosphates and exopolyphosphatases in different cell compartments of Saccharomyces cerevisiae (2006), Biochemistry (Moscow), 71, 1171-1175.
[Andreeva 2008] Andreeva, N.A.; Kulakovskaya, T.V.; Kulakovskaya, E.V.; Kulaev, I.S. Polyphosphates and exopolyphosphatases in cytosol and mitochondria of Saccharomyces cerevisiae during growth on glucose or ethanol under phosphate surplus (2008), Biochemistry (Moscow), 73, 65-69.
[Tammenkoski 2007] Tammenkoski, M.; Moiseev, V.M.; Lahti, M.; Ugochukwu, E.; Brondijk, T.H.; White, S.A.; Lahti, R.; Baykov, A.A. Kinetic and mutational analyses of the major cytosolic exopolyphosphatase from Saccharomyces cerevisiae (2007), J. Biol. Chem., 282, 9302-9311.
[Ugochukwu 2007] Ugochukwu, E.; Lovering, A.L.; Mather, O.C.; Young, T.W.; White, S.A. The crystal structure of the cytosolic exopolyphosphatase from Saccharomyces cerevisiae reveals the basis for substrate specificity (2007), J. Mol. Biol., 371, 1007-1021.
[Lichko 2006d] Lichko, L.P.; Kulakovskaya, T.V.; Kulaev, I.S. Inorganic polyphosphate and exopolyphosphatase in the nuclei of Saccharomyces cerevisiae: dependence on the growth phase and inactivation of the PPX1 and PPN1 genes (2006), Yeast, 23, 735-740.
[Lichko 2008] Lichko, L.P.; Kulakovskaya, T.V.; Kulakovskaya, E.V.; Kulaev, I.S. Inactivation of PPX1 and PPN1 genes encoding exopolyphosphatases of Saccharomyces cerevisiae does not prevent utilization of polyphosphates as phosphate reserve (2008), Biochemistry (Moscow), 73, 985-989.
[Andreeva 2015a] Andreeva, N.; Trilisenko, L.; Kulakovskaya, T.; Dumina, M.; Eldarov, M. Purification and properties of recombinant exopolyphosphatase PPN1 and effects of its overexpression on polyphosphate in Saccharomyces cerevisiae (2015), J. Biosci. Bioeng., 119, 52-56.
[Andreeva 2015b] Andreeva, N.; Trilisenko, L.; Eldarov, M.; Kulakovskaya, T. Polyphosphatase PPN1 of Saccharomyces cerevisiae: switching of exopolyphosphatase and endopolyphosphatase activities (2015), PLoS ONE, 10, e0119594.
[Andreeva 2019] Andreeva, N.; Ledova, L.; Ryazanova, L.; Tomashevsky, A.; Kulakovskaya, T.; Eldarov, M. Ppn2 endopolyphosphatase overexpressed in Saccharomyces cerevisiae Comparison with Ppn1, Ppx1, and Ddp1 polyphosphatases (2019), Biochimie, 163, 101-107 .